EC 1.5.3.21: 4-methylaminobutanoate oxidase (methylamine-forming) (BRENDA)
Synonyms: MAO
MetaCyc pathways: N-methylpyrrolidone degradation; nicotine degradation I (pyridine pathway)

Protein in Paenarthrobacter nicotinovorans: studied in [Chiribau 2006]
Substrates and products in Paenarthrobacter nicotinovorans: 4-aminobutanoate + O2 + H2O -> succinate semialdehyde + NH3 + H2O2 [Chiribau 2006]; 4-methylaminobutanoate + O2 + H2O -> succinate semialdehyde + methylamine + H2O2 [Chiribau 2006]; no substrates: spermidine, spermine, sarcosine, dimethylglycine, glycine, choline, betaine, alpha-methylamino isobutyric acid, methylaminopropionnitrile, methylaminopropylamine [Chiribau 2006]
Cofactors in Paenarthrobacter nicotinovorans: FAD (noncovalently bound) [Chiribau 2006]
KM in Paenarthrobacter nicotinovorans: 2.5 mM for 4-methylaminobutanoate (pH 9.8, 22°C) [Chiribau 2006]; 6.66 mM for 4-aminobutanoate (pH 9.8, 22°C) [Chiribau 2006]
kcat in Paenarthrobacter nicotinovorans: 878 s-1 for 4-aminobutanoate (pH 9.8, 22°C) [Chiribau 2006]; 1230 s-1 for 4-methylaminobutanoate (pH 9.8, 22°C) [Chiribau 2006]
kcat/KM in Paenarthrobacter nicotinovorans: 131 mM-1 s-1 for 4-aminobutanoate (pH 9.8, 22°C) [Chiribau 2006]; 490 mM-1 s-1 for 4-methylaminobutanoate (pH 9.8, 22°C) [Chiribau 2006]
Function in Paenarthrobacter nicotinovorans: physiological function (in nicotine breakdown, two alternative pathways for the final steps in the catabolism of 4-methylaminobutanoate could be identified. 4-Methylaminobutanoate may be demethylated to gamma-N-aminobutyrate by gamma-N-methylaminobutanoate oxidase, EC 1.5.3.19. In an alternative pathway, amine oxidase, EC 1.5.3.21, removes methylamine from 4-methylaminobutanoate with the formation of succinic semialdehyde. Kinetic analyses suggest that demethylation predominates over deamination of 4-methylaminobutanoate) [Chiribau 2006]
Subunits in Paenarthrobacter nicotinovorans: x * 46100, calculated, x * 46000, SDS-PAGE [Chiribau 2006]
Molecular weight in Paenarthrobacter nicotinovorans: 46000 Da (x * 46100, calculated, x * 46000, SDS-PAGE) [Chiribau 2006]; 46100 Da (x * 46100, calculated, x * 46000, SDS-PAGE) [Chiribau 2006]
pH optimum in Paenarthrobacter nicotinovorans: 9.8 [Chiribau 2006]
Temperature optimum in Paenarthrobacter nicotinovorans: 22 °C (assay at) [Chiribau 2006]
Names used in Paenarthrobacter nicotinovorans: MAO [Chiribau 2006]

References:
[Chiribau 2006] Chiribau, C.; Mihasan, M.; Ganas, P.; Igloi, G.; Artenie, V.; Brandsch, R. Final steps in the catabolism of nicotine (2006), FEBS J., 273, 1528-1536.